Reaction: propane-1,3-diamine (MNXM350) + N-(3-aminopropyl)-4-aminobutanal (MNXM5830) + H2O2 (MNXM732620) = spermine (MNXM408) + O2 (MNXM735438) + H2O (WATER)
Mass and charge balanced.

The same reaction in each source database:
- MetaCyc: spermine + dioxygen + H2O => N-(3-aminopropyl)-4-aminobutanal + propane-1,3-diamine + hydrogen peroxide
- Rhea: spermine + O2 + H2O = N-(3-aminopropyl)-4-aminobutanal + propane-1,3-diamine + H2O2
- SABIO-RK: H2O + O2 + Spermine = H2O2 + 1,3-Diaminopropane + N-(3-Aminopropyl)-4-aminobutanal
- ModelSEED: H2O + O2 + Spermine = H2O2 + 1,3-Propanediamine + 1-(3-aminopropyl)-4-aminobutanal

Names: RXN-6421.c; RXN-6421.e; RXN-6421; reac_855; polyamine oxidase (propane-1,3-diamine-forming)
EC numbers: 1.5.3.14 (polyamine oxidase (propane-1,3-diamine-forming))
Source identifiers: MetaCyc RXN-6421, Rhea 25824, SABIO-RK 11332, ModelSEED rxn24156, ModelSEED rxn24157, ModelSEED rxn30872
MetaNetX MNXR121846
